Automatic matches of the figure's words to Homo sapiens gene names (unchecked): HMGB1, TLR4, AR, SMAD2, SMAD3, MMP9, MMP2

Caption: Molecular pathways involved in the increase of fibrosis in the ovary and uterus by exposure to micro/nano plastics. The occurrence of fibrosis in the ovary and uterus can be caused by the accumulation of MNPs in these tissues. By increasing the expression of HMGB1, MNPs cause the activation of NOX2 after activating the TLR4 receptor, which ultimately increases the expression of Notch ligands by increasing the level of ROS and ultimately leads to the activation of the Notch signaling pathway. Through cross-talk with the TGF-β signaling pathway and the effective transfer of p-SMAD2/3 to the nucleus, this pathway activates the expression of collagen, α-SMA, MMP2/9, and Hes family, increasing the collagen fibers in the ECM. Also, the activation of the Wnt/β-catenin signaling pathway as a result of exposure to MNPs, with the effective transfer of β-catenin to the nucleus, increases the expression of TGF-β, followed by the increase of collagen in the ECM of the cell which eventually causes fibrosis in the uterus and ovaries
Paper: Concerning influences of micro/nano plastics on female reproductive health: focusing on cellular and molecular pathways from animal models to human studies. Hasti Balali, et al. Reprod Biol Endocrinol. 2024;22(NA). PMC11552210, F2
Pathway figure: Molecular pathways involved in the increase of fibrosis in the ovary and uterus by exposure to micro/nano plastics
